# Mecillinam
KEGG compound C21545
Also called: Amdinocillin

Properties
  Formula: C15H23N3O3S
  Exact mass: 325.1460
  Mol weight: 325.43

Classification
  Prodrugs [br08324.html]

Comment
  Same as: D02888

Cross-references
  CAS: 32887-01-7
  PubChem: 336445183
